Adapter
Organism: Homo sapiens
Source: Wang, function

Members (118):
ADD1, AKAP5, AKAP9, AMPH, ANAPC1, AOC1, AP1B1, AP2S1, APAF1, ARHGAP32, ARHGEF2, ARRB1, AXIN1, BAG2, BCAP31, BCAR1, BIRC5, BLNK, BTRC, CAV1, CDS1, CLIP1, CRIPT, CRK, CTBP1, CXCL12, DAG1, DLG1, DLG2, DLG3, DLG4, DLGAP1, DNAJC5, DOCK1, DOK1, DVL1, DYNLL1, EIF4E, EPB41, EPS8, ERBIN, F2R, FADD, FKBP1A, FRAT2, FXYD5, GAB1, GABARAPL3, GADD45A, GAP43
GCC1, GIT1, GLMN, GPHN, GRAP, GRAP2, GRB10, GRB14, GRB2, GRB7, HCST, HOMER2, HPCA, IRS1, IRS2, KHDRBS1, KHDRBS2, LAMTOR3, MAPK8IP1, MARCKS, MDM2, MTMR12, MZB1, NCAPH, NCK1, NCK2, NCS1, NF2, NFKBIB, NHERF1, PABPC1, PATJ, PCLO, PICK1, PLD2, PPP1R9A, PXN, RAC1, RACK1, RBBP8, RDX, REPS1, RHEB, RIMS1, SDCBP, SEC63, SH2B2, SH2D3C, SHANK1, SHB
SHC1, SIAH2, SIVA1, SKIL, SLC2A4, SNTA1, SPRY1, SRI, SRP54, ST13, STK24, SYNJ2BP, TICAM1, TLE1, VASP, VSNL1, YWHAH, ZMYND8